chondroitin 6-sulfotransferase 3
KEGG ortholog K01020
Symbol: CHST3
EC: 2.8.2.17

[Reactions catalysed]
- 3'-Phosphoadenylyl sulfate + Chondroitin <=> Adenosine 3',5'-bisphosphate + Chondroitin 6-sulfate (R02181)
- 3'-Phosphoadenylyl sulfate + Dermatan <=> Adenosine 3',5'-bisphosphate + Dermatan 6'-sulfate (R07288)

[Pathways]
- Glycosaminoglycan biosynthesis - chondroitin sulfate / dermatan sulfate (map00532)

[Diseases]
- Spondyloepiphyseal dysplasia with congenital joint dislocations (H00762)

[Functional classification]
- KEGG Orthology (KO) > Brite Hierarchies > Protein families: metabolism > Glycosyltransferases
- Enzymes > 2. Transferases > 2.8  Transferring sulfur-containing groups > 2.8.2  Sulfotransferases > 2.8.2.17  chondroitin 6-sulfotransferase
- Glycosyltransferases > Unclassified > Sulfotransferases

[Genes in model organisms]
- Homo sapiens (human): CHST3
- Mus musculus (house mouse): Chst3
- Rattus norvegicus (rat): Chst3
- Danio rerio (zebrafish): chst3b, chst3a

[Cross-references]
- GO: 0008459

[References]
- Fukuta M et al. Molecular cloning and expression of human chondroitin 6-sulfotransferase. Biochim Biophys Acta 1399:57-61 (1998) PMID:9714738
